Olig3 (MGI:MGI:2149955)
Organism: Mus musculus
Type: Gene Ontology causal activity model

Annotated activities:
- Olig3 acts causally upstream of or within regulation of gene expression (input Atoh1) [PMID 15769945]
- Olig3 acts causally upstream of or within negative regulation of transcription by RNA polymerase II [PMID 15769945]
- Olig3 acts causally upstream of or within regulation of gene expression (input Neurog2) [PMID 15769945]
- Olig3 acts causally upstream of or within spinal cord motor neuron cell fate specification [PMID 15769945]
- Olig3 acts causally upstream of or within spinal cord motor neuron differentiation [PMID 15674731]
- Olig3 acts causally upstream of or within spinal cord motor neuron migration [PMID 15769945]
- Olig3 acts causally upstream of or within regulation of gene expression (input Neurog1) [PMID 15769945]